Enzyme: PKA
Species: Gallus gallus
Database: iPTMnet
Note: the organism is that of the substrates

Substrates (phosphorylation sites) (1):
- MYBPC3 (myosin binding protein C3): S265 (UniProt); S300 (UniProt); T274 (UniProt); PMID 9784245
